# ACTL6B (actin like 6B)

Organism: Homo sapiens
Source: CollecTRI2
Regulator class: transcription cofactor
Content: signed links from curated resources and from text mining of abstracts (ExTRI2); counts in brackets are statements of an increase or a decrease

Repressed targets (5):
- CDKN1A (cyclin dependent kinase inhibitor 1A): ExTRI2; PMID 29070872
- FOS (Fos proto-oncogene, AP-1 transcription factor subunit): ExTRI2; PMID 32312822
- FOSB (FosB proto-oncogene, AP-1 transcription factor subunit): ExTRI2; PMID 32312822
- FOSL2 (FOS like 2, AP-1 transcription factor subunit): ExTRI2; PMID 32312822
- JUNB (JunB proto-oncogene, AP-1 transcription factor subunit): ExTRI2; PMID 32312822

Targets with no sign in the literature, given a negative sign by the database's default rules (2):
- TPPP (tubulin polymerization promoting protein): ExTRI2; PMID 31031012
- FSCN1 (fascin actin-bundling protein 1): ExTRI2; PMID 31031012
